Organism: Citrobacter braakii

Member: 1,8-cineole 2-endo-monooxygenase, gene cinA, UniProt Q8VQF6, EC 1.14.14.133
  1,8-cineole + reduced [flavodoxin] + O2 = 2-endo-hydroxy-1,8-cineole + oxidized [flavodoxin] + H2O + H(+) [RHEA:32899] PMID:12016226
  Cofactors: heme

Pathway: 1,8-cineol degradation (terpene metabolism) in Citrobacter braakii.
